Ortholog: nocamycin O-methyltransferase
KEGG ortholog K23153
Symbol: ncmP
EC: 2.1.1.351

Reactions catalysed:
* S-Adenosyl-L-methionine + Nocamycin E <=> S-Adenosyl-L-homocysteine + Nocamycin I (R12263)

Functional classification:
* KEGG Orthology (KO) > Not Included in Pathway or Brite > Unclassified: metabolism > Enzymes with EC numbers
* Enzymes > 2. Transferases > 2.1  Transferring one-carbon groups > 2.1.1  Methyltransferases > 2.1.1.351  nocamycin O-methyltransferase

References:
* Mo X et al. Elucidation of a carboxylate O-methyltransferase NcmP in nocamycin biosynthetic pathway. Bioorg Med Chem Lett 27:4431-4435 (2017) doi:10.1016/j.bmcl.2017.08.010
